Organism: Chlorobium luteolum (strain DSM 273 / BCRC 81028 / 2530) (Pelodictyon luteolum)

Sub-pathway: isopentenyl diphosphate from 1-deoxy-D-xylulose 5-phosphate
Step 1 of 6: 1-deoxy-D-xylulose 5-phosphate reductoisomerase, gene dxr (Plut_0077), UniProt Q3B6R4, EC 1.1.1.267
  1-deoxy-D-xylulose 5-phosphate + NADPH + H(+) => 2-C-methyl-D-erythritol 4-phosphate + NADP(+) [RHEA:13717]
  Cofactors: Mg(2+), Mn(2+)
  Evidence for the pathway: by sequence model
Step 2 of 6: 2-C-methyl-D-erythritol 4-phosphate cytidylyltransferase, gene ispD (Plut_1314), UniProt Q3B3A7, EC 2.7.7.60
  2-C-methyl-D-erythritol 4-phosphate + CTP + H(+) = 4-CDP-2-C-methyl-D-erythritol + diphosphate [RHEA:13429]
  Evidence for the pathway: by sequence model
Step 3 of 6: 4-diphosphocytidyl-2-C-methyl-D-erythritol kinase, gene ispE (Plut_1496), UniProt Q3B2S6, EC 2.7.1.148
  4-CDP-2-C-methyl-D-erythritol + ATP = 4-CDP-2-C-methyl-D-erythritol 2-phosphate + ADP + H(+) [RHEA:18437]
  Evidence for the pathway: by sequence model
Step 4 of 6: 2-C-methyl-D-erythritol 2,4-cyclodiphosphate synthase, gene ispF (Plut_1598), UniProt Q3B2H9, EC 4.6.1.12
  4-CDP-2-C-methyl-D-erythritol 2-phosphate = 2-C-methyl-D-erythritol 2,4-cyclic diphosphate + CMP [RHEA:23864]
  Cofactors: a divalent metal cation
  Evidence for the pathway: by sequence model
Step 6 of 6: 4-hydroxy-3-methylbut-2-enyl diphosphate reductase, gene ispH (Plut_1736), UniProt Q3B241, EC 1.17.7.4
  isopentenyl diphosphate + 2 oxidized [2Fe-2S]-[ferredoxin] + H2O = (2E)-4-hydroxy-3-methylbut-2-enyl diphosphate + 2 reduced [2Fe-2S]-[ferredoxin] + 2 H(+) [RHEA:24488]
  dimethylallyl diphosphate + 2 oxidized [2Fe-2S]-[ferredoxin] + H2O = (2E)-4-hydroxy-3-methylbut-2-enyl diphosphate + 2 reduced [2Fe-2S]-[ferredoxin] + 2 H(+) [RHEA:24825]
  Cofactors: [4Fe-4S] cluster
  Function: Catalyzes the conversion of 1-hydroxy-2-methyl-2-(E)-butenyl 4-diphosphate (HMBPP) into a mixture of isopentenyl diphosphate (IPP) and dimethylallyl diphosphate (DMAPP). Acts in the terminal step of the DOXP/MEP pathway for isoprenoid precursor biosynthesis.
  Evidence for the pathway: by sequence model

Pathway: isopentenyl diphosphate biosynthesis via DXP pathway (isoprenoid biosynthesis) in Chlorobium luteolum (strain DSM 273 / BCRC 81028 / 2530) (Pelodictyon luteolum).
